Organism: Picrophilus torridus (strain ATCC 700027 / DSM 9790 / JCM 10055 / NBRC 100828 / KAW 2/3)

Sub-pathway: UDP from UMP (UMPK route)
Step 1 of 1: Uridylate kinase, gene pyrH (PTO1444), UniProt Q6KZ23, EC 2.7.4.22
  UMP + ATP = UDP + ADP [RHEA:24400]
  Regulation: Inhibited by UTP.
  Location: Cytoplasm
  Evidence for the pathway: by sequence model

Sub-pathway: CTP from UDP
Step 2 of 2: CTP synthase, gene pyrG (PTO0560), UniProt Q6L1K7, EC 6.3.4.2
  UTP + L-glutamine + ATP + H2O = CTP + L-glutamate + ADP + phosphate + 2 H(+) [RHEA:26426]
  L-glutamine + H2O = L-glutamate + NH4(+) [RHEA:15889]
  UTP + NH4(+) + ATP = CTP + ADP + phosphate + 2 H(+) [RHEA:16597]
  Regulation: Allosterically activated by GTP, when glutamine is the substrate; GTP has no effect on the reaction when ammonia is the substrate. The allosteric effector GTP functions by stabilizing the protein conformation that binds the tetrahedral intermediate(s) formed during glutamine hydrolysis. Inhibited by the product CTP, via allosteric rather than competitive inhibition.
  Evidence for the pathway: by sequence model

Pathway: CTP biosynthesis via de novo pathway (pyrimidine metabolism) in Picrophilus torridus (strain ATCC 700027 / DSM 9790 / JCM 10055 / NBRC 100828 / KAW 2/3).
